Glycolysis in Methanococcus maripaludis (strain C6 / ATCC BAA-1332)

Class: Carbohydrate degradation

Sub-pathway: pyruvate from D-glyceraldehyde 3-phosphate
Step 1 of 5: Glyceraldehyde-3-phosphate dehydrogenase, gene gap (MmarC6_0626), UniProt A9A6M9, EC 1.2.1.59
  D-glyceraldehyde 3-phosphate + phosphate + NADP(+) = (2R)-3-phospho-glyceroyl phosphate + NADPH + H(+) [RHEA:10296]
  D-glyceraldehyde 3-phosphate + phosphate + NAD(+) = (2R)-3-phospho-glyceroyl phosphate + NADH + H(+) [RHEA:10300]
  Location: Cytoplasm
  Evidence for the pathway: by sequence model
Step 3 of 5: 2,3-bisphosphoglycerate-independent phosphoglycerate mutase, gene apgM (MmarC6_1234), UniProt A9A9M4, EC 5.4.2.12
  (2R)-2-phosphoglycerate = (2R)-3-phosphoglycerate [RHEA:15901]
  Evidence for the pathway: by sequence model
